Organism: Homo sapiens
Source: HGNC, mainclass

Members (5):
- FRZB, SFRP1, SFRP2, SFRP4, SFRP5

Category: Secreted frizzled-related proteins